Pathway figure: Formation of TrkA–src-aPKC complexes
Paper: Nerve Growth Factor Stimulates Multisite Tyrosine Phosphorylation and Activation of the Atypical Protein Kinase C's  via a src Kinase Pathway. Marie W. Wooten, et al. Mol Cell Biol. 2001 Dec;21(24):8414-8427. PMC100005, F11
Candidate Homo sapiens genes, from OCR of the figure and alias matching: FRS2, SRC, TRAF6

Caption: Model for formation of TrkA–src-aPKC complexes. TrkA binds the signaling adapter FRS2/SNT at tyrosine 490, which would enable recruitment of c-src to the receptor (1) (). On the other hand, TrkA also directly binds ZIP/p62, which recruits aPKC to the receptor (2) (). A ternary complex between TrkA-FRS2/SNF and p62 can be formed via the binding of aPKC and src. In addition, ZIP/p62 and aPKC are capable of binding to TRAF6, the critical regulator of the NF-κB pathway, thereby directly linking components of the receptor complex to activation of the κB pathway. Therefore, the NGF-induced activation of NF-κB may be modulated by any one of the following upstream critical regulatory elements: FRS2, src, p62/ZIP, and aPKC.
